Adipose tissue function in a lean individual
Role of Adipokines Chemerin, Visfatin, and Omentin in Obesity and Their Inflammatory and Metabolic Implications. Wilson José S. Pedro, et al. Biomedicines. 2025 Oct;13(10). PMC12562133, F1

Adipose tissue function in a lean individual. This figure illustrates the role of adipose tissue in a lean individual as an active endocrine organ maintaining metabolic homeostasis. In these conditions, adipose tissue operates in equilibrium with immune cells, such as M2-type macrophages. The secretion of anti-inflammatory adipokines, like Omentin-1, helps regulate metabolism by improving insulin sensitivity, an effect mediated by potentiating the Akt signaling pathway in adipocytes and inhibiting inflammatory cytokines (IL-6 and TNF-α), thus contributing to anti-inflammatory homeostasis. This figure was made on Biorender.com
